Spruceanol
KEGG compound C09188

[Properties]
- Formula: C20H28O2
- Exact mass: 300.2089
- Mol weight: 300.43

[Classification]
- Lipids > PR  Prenol lipids > PR01 Isoprenoids > PR0104 C20 isoprenoids (diterpenes) > PR010410 Cleistanthane and isocleistanthane diterpenoids
- Phytochemical compounds > Terpenoids > Diterpenoids (C20) > Others

[Cross-references]
- CAS: 72963-56-5
- PubChem: 11380
- ChEBI: 9244
- KNApSAcK: C00003484
- NIKKAJI: J230.935A
